Reaction: 1,2-Diacyl-sn-glycerol(18:1(9Z)/20:5(5Z,8Z,11Z,14Z,17Z)) (MNXM1091549) + Phosphatidylethanolamine(22:6(4Z,7Z,10Z,13Z,16Z,19Z)/22:6(4Z,7Z,10Z,13Z,16Z,19Z)) (MNXM1093910) = 1-22:6(4Z,7Z,10Z,13Z,16Z,19Z)-2-lysophosphatidylethanolamine (MNXM1091658) + Triacylglycerol (18:1(9Z)/20:5(5Z,8Z,11Z,14Z,17Z)/22:6(4Z,7Z,10Z,13Z,16Z,19Z)) (MNXM1094219)
Not balanced or not checked.
Compounds:
- 1,2-Diacyl-sn-glycerol(18:1(9Z)/20:5(5Z,8Z,11Z,14Z,17Z)) (MNXM1091549; biggM:12dgr1819Z205n3)
- Phosphatidylethanolamine(22:6(4Z,7Z,10Z,13Z,16Z,19Z)/22:6(4Z,7Z,10Z,13Z,16Z,19Z)) (MNXM1093910; biggM:pe226n3)
- 1-22:6(4Z,7Z,10Z,13Z,16Z,19Z)-2-lysophosphatidylethanolamine (MNXM1091658; biggM:1agpe226)
- Triacylglycerol (18:1(9Z)/20:5(5Z,8Z,11Z,14Z,17Z)/22:6(4Z,7Z,10Z,13Z,16Z,19Z)) (MNXM1094219; biggM:tag1819Z205n3226n3)

The same reaction in each source database:
- BiGG: 1-22:6(4Z,7Z,10Z,13Z,16Z,19Z)-2-lysophosphatidylethanolamine + Triacylglycerol (18:1(9Z)/20:5(5Z,8Z,11Z,14Z,17Z)/22:6(4Z,7Z,10Z,13Z,16Z,19Z)) = 1,2-Diacyl-sn-glycerol(18:1(9Z)/20:5(5Z,8Z,11Z,14Z,17Z)) + Phosphatidylethanolamine(22:6(4Z,7Z,10Z,13Z,16Z,19Z)/22:6(4Z,7Z,10Z,13Z,16Z,19Z))

Names: Phospholipid: diacylglycerol acyltransferase (18:1(9Z)/20:5(5Z,8Z,11Z,14Z,17Z)/22:6(4Z,7Z,10Z,13Z,16Z,19Z))

Source identifiers: BiGG PLDAGAT_OLE_EPA_DHA_PE_15_c
MetaNetX MNXR161785
